Organism: Acidovorax ebreus (strain TPSY) (Diaphorobacter sp. (strain TPSY))

Sub-pathway: (S)-tetrahydrodipicolinate from L-aspartate
Step 3 of 4: 4-hydroxy-tetrahydrodipicolinate synthase, gene dapA (Dtpsy_0924), UniProt B9MER6, EC 4.3.3.7
  L-aspartate 4-semialdehyde + pyruvate = (2S,4S)-4-hydroxy-2,3,4,5-tetrahydrodipicolinate + H2O + H(+) [RHEA:34171]
  Location: Cytoplasm
  Function: Catalyzes the condensation of (S)-aspartate-beta-semialdehyde [(S)-ASA] and pyruvate to 4-hydroxy-tetrahydrodipicolinate (HTPA).
  Evidence for the pathway: by sequence model

Sub-pathway: LL-2,6-diaminopimelate from (S)-tetrahydrodipicolinate (succinylase route)
Step 1 of 3: 2,3,4,5-tetrahydropyridine-2,6-dicarboxylate N-succinyltransferase, gene dapD (Dtpsy_1890), UniProt B9MJK9, EC 2.3.1.117
  (S)-2,3,4,5-tetrahydrodipicolinate + succinyl-CoA + H2O = (S)-2-succinylamino-6-oxoheptanedioate + CoA [RHEA:17325]
  Location: Cytoplasm
  Evidence for the pathway: by sequence model
Step 3 of 3: Succinyl-diaminopimelate desuccinylase, gene dapE (Dtpsy_1892), UniProt B9MJL1, EC 3.5.1.18
  N-succinyl-(2S,6S)-2,6-diaminopimelate + H2O = (2S,6S)-2,6-diaminopimelate + succinate [RHEA:22608]
  Cofactors: Zn(2+), Co(2+)
  Function: Catalyzes the hydrolysis of N-succinyl-L,L-diaminopimelic acid (SDAP), forming succinate and LL-2,6-diaminopimelate (DAP), an intermediate involved in the bacterial biosynthesis of lysine and meso-diaminopimelic acid, an essential component of bacterial cell walls.
  Evidence for the pathway: by sequence model

Sub-pathway: DL-2,6-diaminopimelate from LL-2,6-diaminopimelate
Step 1 of 1: Diaminopimelate epimerase, gene dapF (Dtpsy_2998), UniProt B9MFT0, EC 5.1.1.7
  (2S,6S)-2,6-diaminopimelate = meso-2,6-diaminopimelate [RHEA:15393]
  Location: Cytoplasm
  Evidence for the pathway: by sequence model

Pathway: L-lysine biosynthesis via DAP pathway (amino-acid biosynthesis) in Acidovorax ebreus (strain TPSY) (Diaphorobacter sp. (strain TPSY)).
